sensitive to high expression protein 9, mitochondrial
KEGG ortholog K17983
Symbol: SHE9

Functional classification
  KEGG Orthology (KO) > Brite Hierarchies > Protein families: genetic information processing > Mitochondrial biogenesis
  Mitochondrial biogenesis > Mitochondrial quality control factors > Mitochondrial dynamics > Morphogenesis factors

Genes in model organisms
  Saccharomyces cerevisiae (budding yeast): SHE9
  Schizosaccharomyces pombe (fission yeast): she9

References
  Messerschmitt M et al. The inner membrane protein Mdm33 controls mitochondrial morphology in yeast. J Cell Biol 160:553-64 (2003) doi:10.1083/jcb.200211113
